# Chorismate synthase (gene AROC, UniProt Q2NGS6, HMDBP12889); also called CS, 5-enolpyruvylshikimate-3-phosphate phospholyase

Organism: Methanosphaera stadtmanae DSM 3091
EC: 4.2.3.5
Specific function: Catalyzes the anti-1,4-elimination of the C-3 phosphate and the C-6 proR hydrogen from 5-enolpyruvylshikimate-3-phosphate (EPSP) to yield chorismate, which is the branch point compound that serves as the starting substrate for the three terminal pathways of aromatic amino acid biosynthesis. This reaction introduces a second double bond into the aromatic ring system.
Domains: Chorismate_synt (PF01264)

## Pathways
Biosynthesis of amino acids (map01230); Biosynthesis of secondary metabolites (map01110); chorismate biosynthesis; Phenylalanine, tyrosine and tryptophan biosynthesis (map00400)

## Associated metabolites
D-Erythrose

## Gene Ontology
Biological process: cellular amino acid biosynthetic process; aromatic amino acid family biosynthetic process; chorismate biosynthetic process
Molecular function: chorismate synthase activity

## References
PMID 16385054